Equation: (2R,3S)-beta-methylmalyl-CoA = propanoyl-CoA + glyoxylate
Left side:
- (2R,3S)-beta-methylmalyl-CoA [L-erythro-3-methylmalyl-CoA(5−)]: CHEBI:75634; formula C26H37N7O20P3S, charge -5; SMILES C[C@H](C(=O)SCCNC(=O)CCNC(=O)[C@H](O)C(C)(C)COP(=O)([O-])OP(=O)([O-])OC[C@H]1O[C@@H](n2cnc3c(N)ncnc32)[C@H](O)[C@@H]1OP(=O)([O-])[O-])[C@@H](O)C(=O)[O-]
Right side:
- propanoyl-CoA [propionyl-CoA(4−)]: CHEBI:57392; formula C24H36N7O17P3S, charge -4; SMILES CCC(=O)SCCNC(=O)CCNC(=O)[C@H](O)C(C)(C)COP(=O)([O-])OP(=O)([O-])OC[C@H]1O[C@@H](n2cnc3c(N)ncnc32)[C@H](O)[C@@H]1OP(=O)([O-])[O-]
- glyoxylate: CHEBI:36655; formula C2HO3, charge -1; SMILES O=CC(=O)[O-]
Reaction SMILES (left to right): C[C@H](C(=O)SCCNC(=O)CCNC(=O)[C@H](O)C(C)(C)COP(=O)([O-])OP(=O)([O-])OC[C@H]1O[C@@H](N2C=NC3=C2N=CN=C3N)[C@H](O)[C@@H]1OP(=O)([O-])[O-])[C@@H](O)C(=O)[O-]>>CCC(=O)SCCNC(=O)CCNC(=O)[C@H](O)C(C)(C)COP(=O)([O-])OP(=O)([O-])OC[C@H]1O[C@@H](N2C=NC3=C2N=CN=C3N)[C@H](O)[C@@H]1OP(=O)([O-])[O-].[H]C(=O)C(=O)[O-]
Status: approved, chemically balanced.

Enzymes curated in Swiss-Prot (9 proteins, 9 organisms):
- Cereibacter sphaeroides (strain ATCC 17023 / DSM 158 / JCM 6121 / CCUG 31486 / LMG 2827 / NBRC 12203 / NCIMB 8253 / ATH 2.4.1.) (Rhodobacter sphaeroides): mcl1 (Q3J5L6; experimental; PMID:20047909)
- Chloroflexus aurantiacus: mcl (S5N020; experimental; PMID:12374834)
- Haloarcula marismortui (strain ATCC 43049 / DSM 3752 / JCM 8966 / VKM B-1809) (Halobacterium marismortui): citE1 (Q5V463; experimental; PMID:21252347)
- Rhodobacter capsulatus (Rhodopseudomonas capsulata): mcl1 (B6E2X2; experimental; PMID:15687206)
- Cereibacter sphaeroides (strain ATCC 17025 / ATH 2.4.3) (Rhodobacter sphaeroides): mcl1 (A4WVF5)
- Cereibacter sphaeroides (strain ATCC 17029 / ATH 2.4.9) (Rhodobacter sphaeroides): mcl1 (A3PGR7)
- Cereibacter sphaeroides (strain KD131 / KCTC 12085) (Rhodobacter sphaeroides): mcl1 (B9KLE8)
- Chloroflexus aurantiacus (strain ATCC 29366 / DSM 635 / J-10-fl): mclA (A9WC35)
- Rhodobacter capsulatus (strain ATCC BAA-309 / NBRC 16581 / SB1003): mcl1 (D5AR83; by similarity)

Literature: PMID:21252347, PMID:20047909, PMID:14285256, PMID:12374834, PMID:15687206, PMID:17259315

Enzyme classification: EC 4.1.3.24, malyl-CoA lyase
Gene Ontology function: GO:0043959 L-erythro-3-methylmalyl-CoA lyase activity
Cross-references: KEGG R00934; MetaCyc RXN-8961
Rhea entry RHEA:38259.
